S-adenosyl-L-methionine biosynthesis in Parafrankia sp. (strain EAN1pec)

Class: Amino-acid biosynthesis

Sub-pathway: S-adenosyl-L-methionine from L-methionine
Step 1 of 1: S-adenosylmethionine synthase, gene metK (Franean1_1716), UniProt A8LE19, EC 2.5.1.6
  L-methionine + ATP + H2O = S-adenosyl-L-methionine + phosphate + diphosphate [RHEA:21080]
  Cofactors: Mg(2+), K(+)
  Location: Cytoplasm
  Function: Catalyzes the formation of S-adenosylmethionine (AdoMet) from methionine and ATP. The overall synthetic reaction is composed of two sequential steps, AdoMet formation and the subsequent tripolyphosphate hydrolysis which occurs prior to release of AdoMet from the enzyme.
  Evidence for the pathway: by sequence model
